Organism: Homo sapiens
Source: PhosphoSitePlus regulatory sites

Modified sites with a known effect (1):
- Y142 phosphorylation: ALETSRLyEDSGYSS | function: protein stabilization | PMID 20717963

Protein: FBXO5 (F-box protein 5)
Protein type: UBIQUITIN LIGASE; Ubiquitin conjugating system; Ubiquitin ligase
UniProt: Q9UKT4
